Dexamethasone (part 6 of 6)
Ovis aries, Comparative Toxicogenomics Database, MeSH D003907

- [[Biotin co-treated with Pantothenic Acid co-treated with INS protein co-treated with Dexamethasone co-treated with 1-Methyl-3-isobutylxanthine co-treated with Rosiglitazone] results in increased susceptibility to bisphenol A] which results in decreased expression of TJP2 mRNA (PMID 35504463)
- [[Biotin co-treated with Pantothenic Acid co-treated with INS protein co-treated with Dexamethasone co-treated with 1-Methyl-3-isobutylxanthine co-treated with Rosiglitazone] results in increased susceptibility to bisphenol A] which results in decreased expression of TLR1 mRNA (PMID 35504463)
- [[Biotin co-treated with Pantothenic Acid co-treated with INS protein co-treated with Dexamethasone co-treated with 1-Methyl-3-isobutylxanthine co-treated with Rosiglitazone] results in increased susceptibility to bisphenol A] which results in decreased expression of TM6SF1 mRNA (PMID 35504463)
- [[Biotin co-treated with Pantothenic Acid co-treated with INS protein co-treated with Dexamethasone co-treated with 1-Methyl-3-isobutylxanthine co-treated with Rosiglitazone] results in increased susceptibility to bisphenol A] which results in decreased expression of TMCC3 mRNA (PMID 35504463)
- [[Biotin co-treated with Pantothenic Acid co-treated with INS protein co-treated with Dexamethasone co-treated with 1-Methyl-3-isobutylxanthine co-treated with Rosiglitazone] results in increased susceptibility to bisphenol A] which results in decreased expression of TMEM108 mRNA (PMID 35504463)
- [[Biotin co-treated with Pantothenic Acid co-treated with INS protein co-treated with Dexamethasone co-treated with 1-Methyl-3-isobutylxanthine co-treated with Rosiglitazone] results in increased susceptibility to bisphenol A] which results in decreased expression of TMEM119 mRNA (PMID 35504463)
- [[Biotin co-treated with Pantothenic Acid co-treated with INS protein co-treated with Dexamethasone co-treated with 1-Methyl-3-isobutylxanthine co-treated with Rosiglitazone] results in increased susceptibility to bisphenol A] which results in decreased expression of TMEM47 mRNA (PMID 35504463)
- [[Biotin co-treated with Pantothenic Acid co-treated with INS protein co-treated with Dexamethasone co-treated with 1-Methyl-3-isobutylxanthine co-treated with Rosiglitazone] results in increased susceptibility to bisphenol A] which results in decreased expression of TMPRSS11D mRNA (PMID 35504463)
- [[Biotin co-treated with Pantothenic Acid co-treated with INS protein co-treated with Dexamethasone co-treated with 1-Methyl-3-isobutylxanthine co-treated with Rosiglitazone] results in increased susceptibility to bisphenol A] which results in decreased expression of TMTC1 mRNA (PMID 35504463)
- [[Biotin co-treated with Pantothenic Acid co-treated with INS protein co-treated with Dexamethasone co-treated with 1-Methyl-3-isobutylxanthine co-treated with Rosiglitazone] results in increased susceptibility to bisphenol A] which results in decreased expression of TMTC2 mRNA (PMID 35504463)
- [[Biotin co-treated with Pantothenic Acid co-treated with INS protein co-treated with Dexamethasone co-treated with 1-Methyl-3-isobutylxanthine co-treated with Rosiglitazone] results in increased susceptibility to bisphenol A] which results in decreased expression of TNC mRNA (PMID 35504463)
- [[Biotin co-treated with Pantothenic Acid co-treated with INS protein co-treated with Dexamethasone co-treated with 1-Methyl-3-isobutylxanthine co-treated with Rosiglitazone] results in increased susceptibility to bisphenol A] which results in decreased expression of TNFSF15 mRNA (PMID 35504463)
- [[Biotin co-treated with Pantothenic Acid co-treated with INS protein co-treated with Dexamethasone co-treated with 1-Methyl-3-isobutylxanthine co-treated with Rosiglitazone] results in increased susceptibility to bisphenol A] which results in decreased expression of TNIK mRNA (PMID 35504463)
- [[Biotin co-treated with Pantothenic Acid co-treated with INS protein co-treated with Dexamethasone co-treated with 1-Methyl-3-isobutylxanthine co-treated with Rosiglitazone] results in increased susceptibility to bisphenol A] which results in decreased expression of TNRC6B mRNA (PMID 35504463)
- [[Biotin co-treated with Pantothenic Acid co-treated with INS protein co-treated with Dexamethasone co-treated with 1-Methyl-3-isobutylxanthine co-treated with Rosiglitazone] results in increased susceptibility to bisphenol A] which results in decreased expression of TRAF5 mRNA (PMID 35504463)
- [[Biotin co-treated with Pantothenic Acid co-treated with INS protein co-treated with Dexamethasone co-treated with 1-Methyl-3-isobutylxanthine co-treated with Rosiglitazone] results in increased susceptibility to bisphenol A] which results in decreased expression of TRHDE mRNA (PMID 35504463)
- [[Biotin co-treated with Pantothenic Acid co-treated with INS protein co-treated with Dexamethasone co-treated with 1-Methyl-3-isobutylxanthine co-treated with Rosiglitazone] results in increased susceptibility to bisphenol A] which results in decreased expression of TRH mRNA (PMID 35504463)
- [[Biotin co-treated with Pantothenic Acid co-treated with INS protein co-treated with Dexamethasone co-treated with 1-Methyl-3-isobutylxanthine co-treated with Rosiglitazone] results in increased susceptibility to bisphenol A] which results in decreased expression of TRIOBP mRNA (PMID 35504463)
- [[Biotin co-treated with Pantothenic Acid co-treated with INS protein co-treated with Dexamethasone co-treated with 1-Methyl-3-isobutylxanthine co-treated with Rosiglitazone] results in increased susceptibility to bisphenol A] which results in decreased expression of TRPM3 mRNA (PMID 35504463)
- [[Biotin co-treated with Pantothenic Acid co-treated with INS protein co-treated with Dexamethasone co-treated with 1-Methyl-3-isobutylxanthine co-treated with Rosiglitazone] results in increased susceptibility to bisphenol A] which results in decreased expression of TRPS1 mRNA (PMID 35504463)
- [[Biotin co-treated with Pantothenic Acid co-treated with INS protein co-treated with Dexamethasone co-treated with 1-Methyl-3-isobutylxanthine co-treated with Rosiglitazone] results in increased susceptibility to bisphenol A] which results in decreased expression of TRPV4 mRNA (PMID 35504463)
- [[Biotin co-treated with Pantothenic Acid co-treated with INS protein co-treated with Dexamethasone co-treated with 1-Methyl-3-isobutylxanthine co-treated with Rosiglitazone] results in increased susceptibility to bisphenol A] which results in decreased expression of TSHZ2 mRNA (PMID 35504463)
- [[Biotin co-treated with Pantothenic Acid co-treated with INS protein co-treated with Dexamethasone co-treated with 1-Methyl-3-isobutylxanthine co-treated with Rosiglitazone] results in increased susceptibility to bisphenol A] which results in decreased expression of TSPAN15 mRNA (PMID 35504463)
- [[Biotin co-treated with Pantothenic Acid co-treated with INS protein co-treated with Dexamethasone co-treated with 1-Methyl-3-isobutylxanthine co-treated with Rosiglitazone] results in increased susceptibility to bisphenol A] which results in decreased expression of TTBK2 mRNA (PMID 35504463)
- [[Biotin co-treated with Pantothenic Acid co-treated with INS protein co-treated with Dexamethasone co-treated with 1-Methyl-3-isobutylxanthine co-treated with Rosiglitazone] results in increased susceptibility to bisphenol A] which results in decreased expression of TTC39B mRNA (PMID 35504463)
- [[Biotin co-treated with Pantothenic Acid co-treated with INS protein co-treated with Dexamethasone co-treated with 1-Methyl-3-isobutylxanthine co-treated with Rosiglitazone] results in increased susceptibility to bisphenol A] which results in decreased expression of TTLL7 mRNA (PMID 35504463)
- [[Biotin co-treated with Pantothenic Acid co-treated with INS protein co-treated with Dexamethasone co-treated with 1-Methyl-3-isobutylxanthine co-treated with Rosiglitazone] results in increased susceptibility to bisphenol A] which results in decreased expression of TUB mRNA (PMID 35504463)
- [[Biotin co-treated with Pantothenic Acid co-treated with INS protein co-treated with Dexamethasone co-treated with 1-Methyl-3-isobutylxanthine co-treated with Rosiglitazone] results in increased susceptibility to bisphenol A] which results in decreased expression of UBN2 mRNA (PMID 35504463)
- [[Biotin co-treated with Pantothenic Acid co-treated with INS protein co-treated with Dexamethasone co-treated with 1-Methyl-3-isobutylxanthine co-treated with Rosiglitazone] results in increased susceptibility to bisphenol A] which results in decreased expression of UBXN7 mRNA (PMID 35504463)
- [[Biotin co-treated with Pantothenic Acid co-treated with INS protein co-treated with Dexamethasone co-treated with 1-Methyl-3-isobutylxanthine co-treated with Rosiglitazone] results in increased susceptibility to bisphenol A] which results in decreased expression of UCP2 mRNA (PMID 35504463)
- [[Biotin co-treated with Pantothenic Acid co-treated with INS protein co-treated with Dexamethasone co-treated with 1-Methyl-3-isobutylxanthine co-treated with Rosiglitazone] results in increased susceptibility to bisphenol A] which results in decreased expression of UHMK1 mRNA (PMID 35504463)
- [[Biotin co-treated with Pantothenic Acid co-treated with INS protein co-treated with Dexamethasone co-treated with 1-Methyl-3-isobutylxanthine co-treated with Rosiglitazone] results in increased susceptibility to bisphenol A] which results in decreased expression of USF3 mRNA (PMID 35504463)
- [[Biotin co-treated with Pantothenic Acid co-treated with INS protein co-treated with Dexamethasone co-treated with 1-Methyl-3-isobutylxanthine co-treated with Rosiglitazone] results in increased susceptibility to bisphenol A] which results in decreased expression of USP37 mRNA (PMID 35504463)
- [[Biotin co-treated with Pantothenic Acid co-treated with INS protein co-treated with Dexamethasone co-treated with 1-Methyl-3-isobutylxanthine co-treated with Rosiglitazone] results in increased susceptibility to bisphenol A] which results in decreased expression of USP45 mRNA (PMID 35504463)
- [[Biotin co-treated with Pantothenic Acid co-treated with INS protein co-treated with Dexamethasone co-treated with 1-Methyl-3-isobutylxanthine co-treated with Rosiglitazone] results in increased susceptibility to bisphenol A] which results in decreased expression of UTRN mRNA (PMID 35504463)
- [[Biotin co-treated with Pantothenic Acid co-treated with INS protein co-treated with Dexamethasone co-treated with 1-Methyl-3-isobutylxanthine co-treated with Rosiglitazone] results in increased susceptibility to bisphenol A] which results in decreased expression of VAV3 mRNA (PMID 35504463)
- [[Biotin co-treated with Pantothenic Acid co-treated with INS protein co-treated with Dexamethasone co-treated with 1-Methyl-3-isobutylxanthine co-treated with Rosiglitazone] results in increased susceptibility to bisphenol A] which results in decreased expression of VEPH1 mRNA (PMID 35504463)
- [[Biotin co-treated with Pantothenic Acid co-treated with INS protein co-treated with Dexamethasone co-treated with 1-Methyl-3-isobutylxanthine co-treated with Rosiglitazone] results in increased susceptibility to bisphenol A] which results in decreased expression of VGLL4 mRNA (PMID 35504463)
- [[Biotin co-treated with Pantothenic Acid co-treated with INS protein co-treated with Dexamethasone co-treated with 1-Methyl-3-isobutylxanthine co-treated with Rosiglitazone] results in increased susceptibility to bisphenol A] which results in decreased expression of VLDLR mRNA (PMID 35504463)
- [[Biotin co-treated with Pantothenic Acid co-treated with INS protein co-treated with Dexamethasone co-treated with 1-Methyl-3-isobutylxanthine co-treated with Rosiglitazone] results in increased susceptibility to bisphenol A] which results in decreased expression of WDFY3 mRNA (PMID 35504463)
- [[Biotin co-treated with Pantothenic Acid co-treated with INS protein co-treated with Dexamethasone co-treated with 1-Methyl-3-isobutylxanthine co-treated with Rosiglitazone] results in increased susceptibility to bisphenol A] which results in decreased expression of WDR90 mRNA (PMID 35504463)
- [[Biotin co-treated with Pantothenic Acid co-treated with INS protein co-treated with Dexamethasone co-treated with 1-Methyl-3-isobutylxanthine co-treated with Rosiglitazone] results in increased susceptibility to bisphenol A] which results in decreased expression of WFS1 mRNA (PMID 35504463)
- [[Biotin co-treated with Pantothenic Acid co-treated with INS protein co-treated with Dexamethasone co-treated with 1-Methyl-3-isobutylxanthine co-treated with Rosiglitazone] results in increased susceptibility to bisphenol A] which results in decreased expression of WIPF2 mRNA (PMID 35504463)
- [[Biotin co-treated with Pantothenic Acid co-treated with INS protein co-treated with Dexamethasone co-treated with 1-Methyl-3-isobutylxanthine co-treated with Rosiglitazone] results in increased susceptibility to bisphenol A] which results in decreased expression of WSCD2 mRNA (PMID 35504463)
- [[Biotin co-treated with Pantothenic Acid co-treated with INS protein co-treated with Dexamethasone co-treated with 1-Methyl-3-isobutylxanthine co-treated with Rosiglitazone] results in increased susceptibility to bisphenol A] which results in decreased expression of WWC1 mRNA (PMID 35504463)
- [[Biotin co-treated with Pantothenic Acid co-treated with INS protein co-treated with Dexamethasone co-treated with 1-Methyl-3-isobutylxanthine co-treated with Rosiglitazone] results in increased susceptibility to bisphenol A] which results in decreased expression of WWC2 mRNA (PMID 35504463)
- [[Biotin co-treated with Pantothenic Acid co-treated with INS protein co-treated with Dexamethasone co-treated with 1-Methyl-3-isobutylxanthine co-treated with Rosiglitazone] results in increased susceptibility to bisphenol A] which results in decreased expression of XRN1 mRNA (PMID 35504463)
- [[Biotin co-treated with Pantothenic Acid co-treated with INS protein co-treated with Dexamethasone co-treated with 1-Methyl-3-isobutylxanthine co-treated with Rosiglitazone] results in increased susceptibility to bisphenol A] which results in decreased expression of YPEL2 mRNA (PMID 35504463)
- [[Biotin co-treated with Pantothenic Acid co-treated with INS protein co-treated with Dexamethasone co-treated with 1-Methyl-3-isobutylxanthine co-treated with Rosiglitazone] results in increased susceptibility to bisphenol A] which results in decreased expression of ZBED6 mRNA (PMID 35504463)
- [[Biotin co-treated with Pantothenic Acid co-treated with INS protein co-treated with Dexamethasone co-treated with 1-Methyl-3-isobutylxanthine co-treated with Rosiglitazone] results in increased susceptibility to bisphenol A] which results in decreased expression of ZBTB18 mRNA (PMID 35504463)
- [[Biotin co-treated with Pantothenic Acid co-treated with INS protein co-treated with Dexamethasone co-treated with 1-Methyl-3-isobutylxanthine co-treated with Rosiglitazone] results in increased susceptibility to bisphenol A] which results in decreased expression of ZBTB37 mRNA (PMID 35504463)
- [[Biotin co-treated with Pantothenic Acid co-treated with INS protein co-treated with Dexamethasone co-treated with 1-Methyl-3-isobutylxanthine co-treated with Rosiglitazone] results in increased susceptibility to bisphenol A] which results in decreased expression of ZBTB41 mRNA (PMID 35504463)
- [[Biotin co-treated with Pantothenic Acid co-treated with INS protein co-treated with Dexamethasone co-treated with 1-Methyl-3-isobutylxanthine co-treated with Rosiglitazone] results in increased susceptibility to bisphenol A] which results in decreased expression of ZBTB43 mRNA (PMID 35504463)
- [[Biotin co-treated with Pantothenic Acid co-treated with INS protein co-treated with Dexamethasone co-treated with 1-Methyl-3-isobutylxanthine co-treated with Rosiglitazone] results in increased susceptibility to bisphenol A] which results in decreased expression of ZDHHC23 mRNA (PMID 35504463)
- [[Biotin co-treated with Pantothenic Acid co-treated with INS protein co-treated with Dexamethasone co-treated with 1-Methyl-3-isobutylxanthine co-treated with Rosiglitazone] results in increased susceptibility to bisphenol A] which results in decreased expression of ZKSCAN1 mRNA (PMID 35504463)
- [[Biotin co-treated with Pantothenic Acid co-treated with INS protein co-treated with Dexamethasone co-treated with 1-Methyl-3-isobutylxanthine co-treated with Rosiglitazone] results in increased susceptibility to bisphenol A] which results in decreased expression of ZKSCAN8 mRNA (PMID 35504463)
- [[Biotin co-treated with Pantothenic Acid co-treated with INS protein co-treated with Dexamethasone co-treated with 1-Methyl-3-isobutylxanthine co-treated with Rosiglitazone] results in increased susceptibility to bisphenol A] which results in decreased expression of ZMYND10 mRNA (PMID 35504463)
- [[Biotin co-treated with Pantothenic Acid co-treated with INS protein co-treated with Dexamethasone co-treated with 1-Methyl-3-isobutylxanthine co-treated with Rosiglitazone] results in increased susceptibility to bisphenol A] which results in decreased expression of ZNF175 mRNA (PMID 35504463)
- [[Biotin co-treated with Pantothenic Acid co-treated with INS protein co-treated with Dexamethasone co-treated with 1-Methyl-3-isobutylxanthine co-treated with Rosiglitazone] results in increased susceptibility to bisphenol A] which results in decreased expression of ZNF395 mRNA (PMID 35504463)
- [[Biotin co-treated with Pantothenic Acid co-treated with INS protein co-treated with Dexamethasone co-treated with 1-Methyl-3-isobutylxanthine co-treated with Rosiglitazone] results in increased susceptibility to bisphenol A] which results in decreased expression of ZSCAN20 mRNA (PMID 35504463)
- [[Biotin co-treated with Pantothenic Acid co-treated with INS protein co-treated with Dexamethasone co-treated with 1-Methyl-3-isobutylxanthine co-treated with Rosiglitazone] results in increased susceptibility to bisphenol A] which results in increased expression of KCNMA1 mRNA (PMID 35504463)
- [[Biotin co-treated with Pantothenic Acid co-treated with INS protein co-treated with Dexamethasone co-treated with 1-Methyl-3-isobutylxanthine co-treated with Rosiglitazone] results in increased susceptibility to bisphenol A] which results in increased expression of KLB mRNA (PMID 35504463)
- [[Biotin co-treated with Pantothenic Acid co-treated with INS protein co-treated with Dexamethasone co-treated with 1-Methyl-3-isobutylxanthine co-treated with Rosiglitazone] results in increased susceptibility to bisphenol A] which results in increased expression of LPIN1 mRNA (PMID 35504463)
- [[Biotin co-treated with Pantothenic Acid co-treated with INS protein co-treated with Dexamethasone co-treated with 1-Methyl-3-isobutylxanthine co-treated with Rosiglitazone] results in increased susceptibility to bisphenol A] which results in increased expression of MST1R mRNA (PMID 35504463)
- [[Biotin co-treated with Pantothenic Acid co-treated with INS protein co-treated with Dexamethasone co-treated with 1-Methyl-3-isobutylxanthine co-treated with Rosiglitazone] results in increased susceptibility to bisphenol A] which results in increased expression of MTHFR mRNA (PMID 35504463)
- [[Biotin co-treated with Pantothenic Acid co-treated with INS protein co-treated with Dexamethasone co-treated with 1-Methyl-3-isobutylxanthine co-treated with Rosiglitazone] results in increased susceptibility to bisphenol A] which results in increased expression of PDE3B mRNA (PMID 35504463)
- [[Biotin co-treated with Pantothenic Acid co-treated with INS protein co-treated with Dexamethasone co-treated with 1-Methyl-3-isobutylxanthine co-treated with Rosiglitazone] results in increased susceptibility to bisphenol A] which results in increased expression of PDZD2 mRNA (PMID 35504463)
- [[Biotin co-treated with Pantothenic Acid co-treated with INS protein co-treated with Dexamethasone co-treated with 1-Methyl-3-isobutylxanthine co-treated with Rosiglitazone] results in increased susceptibility to bisphenol A] which results in increased expression of PPP1R1B mRNA (PMID 35504463)
- [[Biotin co-treated with Pantothenic Acid co-treated with INS protein co-treated with Dexamethasone co-treated with 1-Methyl-3-isobutylxanthine co-treated with Rosiglitazone] results in increased susceptibility to bisphenol A] which results in increased expression of PRG4 mRNA (PMID 35504463)
- [[Biotin co-treated with Pantothenic Acid co-treated with INS protein co-treated with Dexamethasone co-treated with 1-Methyl-3-isobutylxanthine co-treated with Rosiglitazone] results in increased susceptibility to bisphenol A] which results in increased expression of PTGFR mRNA (PMID 35504463)
- [[Biotin co-treated with Pantothenic Acid co-treated with INS protein co-treated with Dexamethasone co-treated with 1-Methyl-3-isobutylxanthine co-treated with Rosiglitazone] results in increased susceptibility to bisphenol A] which results in increased expression of RTL5 mRNA (PMID 35504463)
- [[Biotin co-treated with Pantothenic Acid co-treated with INS protein co-treated with Dexamethasone co-treated with 1-Methyl-3-isobutylxanthine co-treated with Rosiglitazone] results in increased susceptibility to bisphenol A] which results in increased expression of RXFP2 mRNA (PMID 35504463)
- [[Biotin co-treated with Pantothenic Acid co-treated with INS protein co-treated with Dexamethasone co-treated with 1-Methyl-3-isobutylxanthine co-treated with Rosiglitazone] results in increased susceptibility to bisphenol A] which results in increased expression of SCD mRNA (PMID 35504463)
- [[Biotin co-treated with Pantothenic Acid co-treated with INS protein co-treated with Dexamethasone co-treated with 1-Methyl-3-isobutylxanthine co-treated with Rosiglitazone] results in increased susceptibility to bisphenol A] which results in increased expression of SELENBP1 mRNA (PMID 35504463)
- [[Biotin co-treated with Pantothenic Acid co-treated with INS protein co-treated with Dexamethasone co-treated with 1-Methyl-3-isobutylxanthine co-treated with Rosiglitazone] results in increased susceptibility to bisphenol A] which results in increased expression of SFRP4 mRNA (PMID 35504463)
- [[Biotin co-treated with Pantothenic Acid co-treated with INS protein co-treated with Dexamethasone co-treated with 1-Methyl-3-isobutylxanthine co-treated with Rosiglitazone] results in increased susceptibility to bisphenol A] which results in increased expression of SLC2A4 mRNA (PMID 35504463)
- [[Biotin co-treated with Pantothenic Acid co-treated with INS protein co-treated with Dexamethasone co-treated with 1-Methyl-3-isobutylxanthine co-treated with Rosiglitazone] results in increased susceptibility to bisphenol A] which results in increased expression of SLC4A4 mRNA (PMID 35504463)
- [[Biotin co-treated with Pantothenic Acid co-treated with INS protein co-treated with Dexamethasone co-treated with 1-Methyl-3-isobutylxanthine co-treated with Rosiglitazone] results in increased susceptibility to bisphenol A] which results in increased expression of THRSP mRNA (PMID 35504463)
- [[Biotin co-treated with Pantothenic Acid co-treated with INS protein co-treated with Dexamethasone co-treated with 1-Methyl-3-isobutylxanthine co-treated with Rosiglitazone] results in increased susceptibility to bisphenol A] which results in increased expression of TPPP3 mRNA (PMID 35504463)
- [[Biotin co-treated with Pantothenic Acid co-treated with INS protein co-treated with Dexamethasone co-treated with 1-Methyl-3-isobutylxanthine co-treated with Rosiglitazone] results in increased susceptibility to bisphenol A] which results in increased expression of TTC36 mRNA (PMID 35504463)
- [[Biotin co-treated with Pantothenic Acid co-treated with INS protein co-treated with Dexamethasone co-treated with 1-Methyl-3-isobutylxanthine co-treated with Rosiglitazone] results in increased susceptibility to bisphenol A] which results in increased expression of TXLNB mRNA (PMID 35504463)
- Dexamethasone results in decreased phosphorylation of and results in decreased activity of MAPK1 protein (PMID 19892010)
- Dexamethasone results in decreased phosphorylation of and results in decreased activity of MAPK3 protein (PMID 19892010)

Effects on cell and tissue processes:
- PRL protein inhibits the reaction [Dexamethasone results in increased apoptotic DNA fragmentation], in Lymphocytes, Cell Line, Tumor (PMID 7777588)
- Dexamethasone results in decreased carbonate dehydratase activity, in Blood (PMID 28960668)
- [Biotin co-treated with Pantothenic Acid co-treated with INS protein co-treated with Dexamethasone co-treated with 1-Methyl-3-isobutylxanthine co-treated with Rosiglitazone] results in increased positive regulation of fat cell differentiation, in Fetus, Intra-Abdominal Fat, Adipocytes (PMID 35504463)
- [Biotin co-treated with Pantothenic Acid co-treated with INS protein co-treated with Dexamethasone co-treated with 1-Methyl-3-isobutylxanthine co-treated with Rosiglitazone] results in increased positive regulation of lipid storage, in Fetus, Intra-Abdominal Fat, Adipocytes (PMID 35504463)
- bisphenol A promotes the reaction [[Biotin co-treated with Pantothenic Acid co-treated with INS protein co-treated with Dexamethasone co-treated with 1-Methyl-3-isobutylxanthine co-treated with Rosiglitazone] results in increased positive regulation of lipid storage], in Fetus, Intra-Abdominal Fat, Adipocytes (PMID 35504463)
